HTR3A (5-hydroxytryptamine (serotonin) receptor 3A)
Signalling relations curated in SPIKE. Organism: Homo sapiens.

Interacts with: CANX (IP) [PMID 16189514]